EC 3.4.22.44: nuclear-inclusion-a endopeptidase

Other names: potyvirus NIa protease
Class: Hydrolases (EC 3.-.-.-) > Acting on peptide bonds (peptidases) (EC 3.4.-.-) > Cysteine endopeptidases (EC 3.4.22.-)
Reaction catalysed:
- Hydrolyzes glutaminyl bonds, and activity is further restricted by preferences for the amino acids in P6 - P1' that vary with the species of potyvirus, e.g. Glu-Xaa-Xaa-Tyr-Xaa-Gln-|-(Ser or Gly) for the enzyme from tobacco etch virus. The natural substrate is the viral polyprotein, but other proteins and oligopeptides containing the appropriate consensus sequence are also cleaved
Comments:
- The potyviruses cause diseases in plants, and inclusion bodies appear in the host cell nuclei, protein a of these being the endopeptidase.
- The enzyme finds practical use when encoded in vectors for the artificial expression of recombinant fusion proteins, since it can confer on them the capacity for autolytic cleavage.
- It is also reported that transgenic plants expressing the enzyme are resistant to viral infection.
- Belongs to peptidase family C4.
Cofactors recorded on its proteins: Fe(2+) (1)

Swiss-Prot proteins (38 in 38 organisms):
- Barley mild mosaic virus (strain Na1) (BaMMV): P90245
- Barley yellow mosaic virus (isolate China/Yancheng/1998) (BaYMV): Q9YJW3
- Barley yellow mosaic virus (isolate Germany) (BaYMV): Q04574
- Barley yellow mosaic virus (strain Japanese II-1) (BaYMV): Q01206
- Bean common mosaic necrosis virus (strain NL-3) (BCMNV) (Bean common mosaic virus serotype A (strain NL-3)): Q65399
- Bean yellow mosaic virus: P17765
- Beet mosaic virus (BtMV): Q6XW15
- Blackberry virus Y (isolate Blackberry plant/USA:Arkansas/C3ARK/2005) (BVY): A0AUJ5
- Brome streak virus (strain 11-Cal) (BStV) (Brome streak mosaic rymovirus): Q65730
- Brome streak virus (strain German) (BStV) (Brome streak mosaic rymovirus): Q65729
- Lettuce mosaic virus (strain 0 / isolate French) (LMV): P31999
- Lettuce mosaic virus (strain E) (LMV): P89876
- Ornithogalum mosaic virus: P20234
- Papaya ringspot virus (strain P / mutant HA): Q01901
- Pea seed-borne mosaic virus (strain DPD1): P29152
- Peanut mottle virus (strain M): O56075
- Pepper mottle virus (isolate California) (PeMV) (PepMoV C): Q01500
- Plum pox potyvirus (isolate NAT) (PPV): P17766
- Plum pox potyvirus (strain D) (PPV): P13529
- Plum pox potyvirus (strain El amar) (PPV): Q01681
- Plum pox potyvirus (strain Rankovic) (PPV): P17767
- Plum pox potyvirus (strain SK 68) (PPV): Q84934
- Potato virus A (PVA): Q85197
- Potato virus Y (strain Hungarian) (PVY): Q02963
- Potato virus Y (strain N) (PVY): P18247
- Ryegrass mosaic virus (isolate Denmark/Danish) (RGMV): O11436
- Soybean mosaic virus (strain G2) (SMV): Q90069
- Soybean mosaic virus (strain N) (SMV): P21231
- Sweet potato mild mottle virus (isolate Salazar) (SPMMV): P89201
- Tobacco etch virus (TEV): P04517
- Tobacco vein mottling virus (TVMV): P09814
- Triticum mosaic virus (isolate Triticum aestivum/United States/U06-123/2006) (TriMV): A4KZ49
- Turnip mosaic virus (strain Japanese) (TuMV): P89509
- Turnip mosaic virus (strain Quebec) (TuMV): Q02597
- Watermelon mosaic virus II (isolate USA): P18478
- Zucchini yellow mosaic virus (strain California) (ZYMV): P18479
- Zucchini yellow mosaic virus (strain Reunion Island) (ZYMV): Q89330
- Zucchini yellow mosaic virus (strain Singapore) (ZYMV): O36979
